C motif chemokine
KEGG ortholog K05507
Symbol: XCL, SCM1

[Pathways]
  Cytokine-cytokine receptor interaction (map04060)
  Viral protein interaction with cytokine and cytokine receptor (map04061)
  Chemokine signaling pathway (map04062)

[Functional classification]
  KEGG Orthology (KO) > Brite Hierarchies > Protein families: signaling and cellular processes > Cytokines and neuropeptides
  Cytokines and neuropeptides > Cytokines > Chemokines

[Genes in model organisms]
  Homo sapiens (human): XCL1, XCL2
  Mus musculus (house mouse): Xcl1
  Rattus norvegicus (rat): Xcl1

[References]
  Kennedy J et al. Molecular cloning and functional characterization of human lymphotactin. J Immunol 155:203-9 (1995) PMID:7602097
  Yoshida T et al. Structure and expression of two highly related genes encoding SCM-1/human lymphotactin. FEBS Lett 395:82-8 (1996) PMID:8849694
